HOMER3
Organism: Homo sapiens
Identifier: Q9NSC5
Protein name: Homer protein homolog 3

Regulation collected from pathway and interaction resources:
1. CAMK2A (Calcium/calmodulin-dependent protein kinase type II subunit alpha) inhibits HOMER3 [SIGNOR, iPTMnet; PMID 18480293]
2. CEBPA (CCAAT/enhancer-binding protein alpha) induces transcription of HOMER3 [PAZAR, RegNetwork, TRED, TRRUST, DoRothEA confidence A; PMID 14645007]
3. Phosphorylation at Ser120 by CAMK2A [SIGNOR; PMID 18480293]
4. Phosphorylation at Ser159 by CAMK2A [SIGNOR; PMID 18480293]
5. Phosphorylation at Ser176 by CAMK2A [SIGNOR; PMID 18480293]
6. Binding partners, no direction known: ABI1 [HINT, HuRI; PMID 33961781]; ABI2 [HINT, HuRI, IntAct; PMID 33961781, 25416956, 29892012]; ABI3 [HuRI, IntAct; PMID 19060904, 32296183]; APP [HPRD, InnateDB; PMID 18387811, 21832049]; CEBPB [HPRD, InnateDB, NetPath, SPIKE, Wang; PMID 14645007]; DYNLL1 [HuRI, IntAct; PMID 32296183]; DYNLL2 [HINT, HPRD, HuRI, IntAct, SPIKE; PMID 33961781, 16189514, 32296183]; EAF1 [HuRI, IntAct; PMID 21516116, 25416956, 32296183]; EIF3D [HuRI, IntAct; PMID 25416956, 32296183]; FAT1 [HPRD, Lit-BM-17, SPIKE; PMID 16979624]; FBXO28 [HINT, HuRI, IntAct; PMID 33961781, 32296183]; FRYL [HINT, HPRD, IntAct; PMID 33961781, 16189514]; HOMER1 [HINT, HPRD, HuRI, IntAct, SPIKE; PMID 33961781, 35271311, 9808458, 25416956, 32296183, 16189514]; HOMER3 [HINT, HuRI, IntAct, NetPath; PMID 19345194, 25416956, 31515488, 32296183, 14645007]; ITPR1 [HPRD, KEGG; PMID 9808459]; MOS [HuRI, IntAct; PMID 21516116, 25416956, 32296183]; PALLD [HINT, HuRI; PMID 33961781]; PAX6 [HINT, HPRD, HuRI, IntAct, SPIKE; PMID 16098226, 32296183, 17145710]; PKN1 [HuRI, IntAct; PMID 21516116, 25416956, 32296183]; PPP1R18 [HuRI, IntAct; PMID 25416956, 32296183]; PSMA1 [HuRI, IntAct; PMID 25416956, 32296183]; SNRPF [HuRI, IntAct; PMID 25416956, 32296183]; USP2 [HuRI, IntAct; PMID 25416956, 32296183]; WBP2 [HINT, HuRI; PMID 29497031]

Intercellular roles and location: intracellular
NetPath pathways: T Cell Receptor (TCR)